Reaction: alpha-D-galactose (MNXM1364486) + beta-D-Galactosyl-1,4-beta-D-glucopyranose (MNXM163764) = Globotriaose (MNXM167811) + H2O (WATER)
Not balanced or not checked.
Compounds:
- alpha-D-galactose (MNXM1364486; chebi:28061), C6H12O6, charge 0, SMILES OC[C@H]1O[C@H](O)[C@H](O)[C@@H](O)[C@H]1O
- beta-D-Galactosyl-1,4-beta-D-glucopyranose (MNXM163764; sabiorkM:28621)
- Globotriaose (MNXM167811; sabiorkM:28625)
- H2O (WATER; mnx:WATER), H2O, charge 0, SMILES [H]O[H]

The same reaction in each source database:
- SABIO-RK: H2O + Globotriaose = alpha-D-Galactose + beta-D-Galactosyl-1,4-beta-D-glucopyranose

Names: alpha-N-acetylgalactosaminidase
EC numbers: 3.2.1.49 (alpha-N-acetylgalactosaminidase)
Source identifiers: SABIO-RK 13264
MetaNetX MNXR131895
